CXCR4 negatively regulates keratinocyte proliferation in IL-23-mediated psoriasiform dermatitis
CXCR4 negatively regulates keratinocyte proliferation in IL-23-mediated psoriasiform dermatitis. Tomonori Takekoshi, et al. J Invest Dermatol. 2013 Nov;133(11):2530-2537. PMC3972890, Figure 6

A schematic model for IL-22, CXCL12, and SOCS3 regulation of KC proliferation is shown. JAK/STAT3 pathway is activated by IL-22 and results in modest upregulation of SOCS3 that is insufficient to downregulate keratinocyte proliferation (A). SOCS3 expression, however, is synergistically upregulated in the presence of IL-22, CXCR4, and CXCL12 (B), resulting in the abrogation of STAT3 signaling and marked inhibition of keratinocyte proliferation.

Possible Homo sapiens genes, matched automatically to the figure's text: IL22, CXCL12, CXCR4, SOCS3, STAT3
